superpathway of NAD biosynthesis in eukaryotes in Acinetobacter baylyi ADP1
Subsystem of OptFlux repository model iAbaylyiV4, a genome-scale metabolic model of Acinetobacter baylyi ADP1. It holds 2 reactions and 2 genes.
The model file names no subsystems; reactions are grouped by the subsystem or pathway that their identifiers have in BiGG, VMH, KEGG or MetaCyc, so a group may be only a fragment of its pathway.

reaction | equation | compartment | EC | gene rule | PMID
NICOTINATEPRIBOSYLTRANS-RXN: nicotinate phosphoribosyltransferase | prpp + niacine + h2o + atp → phosphate + nicotinate nucleotide + pyrophosphate + adp | cytosol | - | pncB | -
2.7.7.1-RXN: nicotinamide-nucleotide adenylyltransferase | nicotinamide nucleotide + atp ⇌ pyrophosphate + nad | cytosol | - | ACIAD_RS11850 | -